S-adenosyl-L-methionine biosynthesis in Halobacterium salinarum (strain ATCC 700922 / JCM 11081 / NRC-1) (Halobacterium halobium)

Class: Amino-acid biosynthesis

Sub-pathway: S-adenosyl-L-methionine from L-methionine
Step 1 of 1: S-adenosylmethionine synthase, gene mat (VNG_1297C), UniProt Q9HQ73, EC 2.5.1.6
  L-methionine + ATP + H2O = S-adenosyl-L-methionine + phosphate + diphosphate [RHEA:21080]
  Cofactors: Mg(2+)
  Function: Catalyzes the formation of S-adenosylmethionine from methionine and ATP.
  Evidence for the pathway: by sequence model
